cytochrome c biogenesis

Organism: Homo sapiens
Source: HumanCyc (gene list; steps from MetaCyc)

Steps:
1. protoheme + an apo-[c-type cytochrome] with reduced L-cysteine residues => a c-type cytochrome (EC 4.4.1.17; HOLOCYTOCHROME-C-SYNTHASE-RXN)

Genes (2): CYCS, HCCS

Identifier: PWY-8145
Synonyms: cytochrome c biogenesis
Pathway class: Cytochrome c Biogenesis; Protein Modification
Linked pathways: protoheme -> heme biosynthesis from uroporphyrinogen-III I
Expected taxonomic range: Fungi; Metazoa; Chlorophyta; Amoebozoa; Alveolata
